Etiguanfacine (USAN/INN)
KEGG drug D10629

[Properties]
- Formula: C12H13Cl2N3O3
- Exact mass: 317.0334
- Mol weight: 318.15

[Efficacy]
- alpha2-Adrenergic receptor agonist

[Comment]
- Treatment of ADHD

[Cross-references]
- CAS: 1346686-31-4
- PubChem: 254741590
